Model‐Informed Pediatric Dose Selection for Dapagliflozin by Incorporating Developmental Changes
Model‐Informed Pediatric Dose Selection for Dapagliflozin by Incorporating Developmental Changes. Heeseung Jo, et al. CPT Pharmacometrics Syst Pharmacol. 2021 Feb;10(2):108-118. PMC7894404, F1

Dapagliflozin metabolism and disposition pathway based on ADME studies using oral and intravenous 14C‐dapagliflozin. A mass balance ADME study using six healthy subjects who received a single oral 10‐mg dapagliflozin dose and an 80 μg [14C]‐dapagliflozin intravenous dose containing 200 nCi radioactivity was conducted. This study showed that only ~ 16% of unchanged drug was recovered in feces and 2% of the dose was excreted in urine as unchanged dapagliflozin; enzymes metabolized the remaining drug, and the metabolites were excreted in feces and urine. *Predicted based on dapagliflozin PBPK model 10‐mg oral dose simulations. ADME, absorption, distribution, metabolism, and excretion; CLiv,p, intravenous plasma clearance; CLR, renal clearance; CYP, cytochrome P450; Fg, fraction escaping gut metabolism; fabs, fraction absorbed; fm, fractions metabolized; PBPK, physiologically based pharmacokinetics; PO, per oral; UGT, uridine diphosphate‐glucuronosyltransferase.

Candidate Homo sapiens genes, from OCR of the figure and alias matching: UGT1A9, CYP3A4, UGT2B7
